Bile accumulation, Pathological condition leads to Increase, Reactive oxygen species
Key event relationship 3510, AOP-Wiki
Upstream event: Bile accumulation, Pathological condition
Downstream event: Increase, Reactive oxygen species

Part of:
- Cholestatic Liver Injury induced by Inhibition of the Bile Salt Export Pump (ABCB11) (AOP 27)